PAN6 (SGD:S000001407)
Organism: Saccharomyces cerevisiae S288C
Type: Gene Ontology causal activity model

Annotated activities:
- PAN6 acts in pantothenate biosynthetic process [mutant phenotype: PMID 11154694]
- PAN6 has pantoate-beta-alanine ligase activity [direct assay: PMID 10417331]
Other statements:
- PAN6 (located in cytoplasm) [high throughput direct assay: PMID 14562095]
- PAN6 (located in nucleus) [high throughput direct assay: PMID 14562095]